ICAM3 (Homo sapiens): relations recorded in Comparative Toxicogenomics Database
Gene-to-gene relations here were derived automatically, often by joining two papers through a shared chemical. They need not mean that one gene acts on the other.

ICAM3 has its expression controlled by NOG [PMID 27188386]; PIK3CA [PMID 20453058].
ICAM3 is affected by Arsenic Trioxide [PMID 15761015]; GW 1929 [PMID 18158351]; Lactic Acid [PMID 30851411]; Resveratrol [PMID 23557933]; Rosiglitazone [PMID 18158351]; acetylsalicylic acid [PMID 15928584]; acrylamide [PMID 32763439]; all-trans-retinoic acid [PMID 15498508, 16140955, 17218384, 33167477]; aripiprazole [PMID 31476115]; aristolochic acid A [PMID 33212167]; avobenzone [PMID 31016361]; benzo[a]pyrene [PMID 32234424]; cisplatin [PMID 27594783]; copper(II) sulfate [PMID 19549813]; cyclophosphamide [PMID 17403535]; cyclosporin A [PMID 20106945, 25562108]; disodium selenite [PMID 18175754]; dorsomorphin [PMID 27188386]; entinostat [PMID 26272509, 27188386]; leflunomide [PMID 28988120]; methylisothiazolinone [PMID 31629900]; nickel atom [PMID 24768652, 25583101]; ozone [PMID 31476115]; panobinostat [PMID 26272509, 27188386]; paracetamol [PMID 26690555].
ICAM3 is affected by phenylmercury acetate [PMID 26272509, 27188386]; pioglitazone [PMID 18158351]; quercetin [PMID 21632981]; sodium fluoride [PMID 22093110]; sulforaphane [PMID 26833863]; tamibarotene [PMID 15498508]; telmisartan [PMID 18158351]; temozolomide [PMID 31758290]; thiophenes [PMID 16140955]; trichostatin A [PMID 24935251]; ursodeoxycholic acid [PMID 18422935]; valproic acid [PMID 23179753, 24383497, 24935251, 25979313, 26272509, 27188386 and 1 more]; vorinostat [PMID 26272509, 27188386].